Reaction: 2 benzaldehyde = (R)-benzoin
Mass and charge balanced.

The same reaction in each source database:
- SABIO-RK: 2 Benzaldehyde = (R)-Benzoin
- ModelSEED: (R)-Benzoin = 2 Benzaldehyde

Names: 2-hydroxy-1,2-diphenylethanone benzaldehyde-lyase (benzaldehyde-forming); R00027; benzoin aldolase
EC numbers: 4.1.2.38 (benzoin aldolase)
Source identifiers: SABIO-RK 15715, ModelSEED rxn15009
MetaNetX MNXR173076
